Reaction: (7Z,10Z,13Z,16Z,19Z)-docosapentaenoyl-CoA + (R)-carnitine = CoA + (4E,7E,10E,13E,16E,19E)-docosahexaenoylcarnitine
Mass and charge balanced.
Compounds:
- (7Z,10Z,13Z,16Z,19Z)-docosapentaenoyl-CoA (MNXM1104511; chebi:73870), C43H64N7O17P3S, charge -4, SMILES CC/C=C\C/C=C\C/C=C\C/C=C\C/C=C\CCCCCC(=O)SCCNC(=O)CCNC(=O)[C@H](O)C(C)(C)COP(=O)([O-])OP(=O)([O-])OC[C@H]1O[C@@H](N2C=NC3=C2N=CN=C3N)[C@H](O)[C@@H]1OP(=O)([O-])[O-]
- (R)-carnitine (MNXM1105737; chebi:16347), C7H15NO3, charge 0, SMILES C[N+](C)(C)C[C@H](O)CC(=O)[O-]
- CoA (MNXM727276; chebi:57287), C21H32N7O16P3S, charge -4, SMILES CC(C)(COP(=O)([O-])OP(=O)([O-])OC[C@H]1O[C@@H](N2C=NC3=C2N=CN=C3N)[C@H](O)[C@@H]1OP(=O)([O-])[O-])[C@@H](O)C(=O)NCCC(=O)NCCS
- (4E,7E,10E,13E,16E,19E)-docosahexaenoylcarnitine (MNXM8437; chebi:134424), C29H47NO4, charge 0, SMILES CC/C=C/CC/C=C/C/C=C/CC/C=C/CC/C=C/CCC(=O)OC(CC(=O)[O-])C[N+](C)(C)C

The same reaction in each source database:
- BiGG: Coenzyme A + Clupanodonyl carnitine = L-Carnitine + Clupanodonyl CoA
- BiGG: L-Carnitine + Clupanodonyl CoA = Coenzyme A + Clupanodonyl carnitine

Names: Carnitine O-palmitoyltransferase; Carnitine transferase

Source identifiers: BiGG CLPNDCPT1, BiGG CLPNDCPT2
MetaNetX MNXR96771
